COL6A2
Organism: Homo sapiens
Identifier: P12110
Protein name: Collagen alpha-2(VI) chain

Regulation collected from pathway and interaction resources:
- SMAD7 (SMAD family member 7) represses transcription of COL6A2 [TFactS; PMID 11279127]
- hsa-miR-184 targets the mRNA of COL6A2 [miRTarBase; PMID 32581558]
- hsa-miR-202-3p targets the mRNA of COL6A2 [miRTarBase; PMID 37226011]

Intercellular roles and location: ecm, extracellular, intracellular, secreted